A glycan

Properties
  Mass: 1666.6
  Composition: (GalNAc)1 (GlcNAc)4 (LFuc)1 (Man)3

This glycan is (GalNAc)1 (GlcNAc)4 (LFuc)1 (Man)3.
KEGG glycan G04739

Cross-references
  CCSD
  GlyTouCan: G98855LF
  JCGGDB: JCGG-STR011163
